Candidate Homo sapiens genes, from OCR of the figure and alias matching: CCR7, CD86, CD28, CD4

Caption: Pathways of Allogeneic Antigen Recognition and the Impact of IL-21 on DCs. From top to bottom, the figure shows the pathways of direct recognition, indirect recognition, and semi-direct recognition. On the one hand, IL-21 inhibits DC maturation by reducing the expression of surface co-stimulatory molecules such as CD86 and CD40 (not shown in the figure). On the other hand, IL-21 maintains the expression of CCR7 on DCs, enabling them to migrate to secondary lymphoid organs (SLOs). The figure was created with www.biorender.com
Paper: The effects of interleukin-21 in the biology of transplant rejection. Xiandong Zeng, et al. Front Immunol. 2025;16(NA). PMC12078210, F2
Pathway figure: Pathways of Allogeneic Antigen Recognition and the Impact of IL-21 on DCs
